Transcription factor: Hlf (HLF transcription factor, PAR bZIP family)
Species: Mus musculus
Database: TRRUST v2
Content: regulatory links found by sentence-based text mining and checked by hand

Targets, direction not stated (2):
- Abcb1a (ATP-binding cassette, sub-family B member 1A): PMID 18773899
- Epo (erythropoietin): PMID 12606578
